Possible Homo sapiens genes, matched automatically to the figure's text: MTOR, SREBF1, RPS6KB1

Caption: Insulin modulates the SREBP pathway through transcriptional and post-transcriptional mechanisms that require the action of mTOR. Insulin-mediate activation of mTOR leads to phosphorylation of S6K1, which enhances cleavage of SREBP-1c by activating an unknown target. At the same time, mTOR activates an unknown factor that in turn modulates the LXR/C-EBPβ complex to enhance transcription of the SREBP-1c gene. Finally, mTOR phosphorylates Lipin-1, relieving its inhibition of SREBP transcriptional activity.
Paper: SREBPs in Lipid Metabolism, Insulin Signaling, and Beyond. Russell A. DeBose-Boyd, et al. Trends Biochem Sci. ;43(5):358-368. PMC5923433, F4
Pathway figure: SREBPs in Lipid Metabolism, Insulin Signaling, and Beyond
